Pathway: glycine biosynthesis
Organism: Cellvibrio japonicus (strain Ueda107) (Pseudomonas fluorescens subsp. cellulosa)

Class: Amino-acid biosynthesis

Sub-pathway: glycine from L-serine
Step 1 of 1: Serine hydroxymethyltransferase, gene glyA (CJA_2703), UniProt B3PBD6, EC 2.1.2.1
  (6R)-5,10-methylene-5,6,7,8-tetrahydrofolate + glycine + H2O = (6S)-5,6,7,8-tetrahydrofolate + L-serine [RHEA:15481]
  Cofactors: pyridoxal 5'-phosphate
  Location: Cytoplasm
  Evidence for the pathway: by sequence model
